RHEA:16045: N-acetyl-beta-D-glucosaminide beta-(1,3)-galactosyltransferase

Enzyme classification: EC 2.4.1.86, N-acetyl-beta-D-glucosaminide beta-(1,3)-galactosyltransferase
Equation: a beta-D-GlcNAc-(1->3)-beta-D-Gal-(1->4)-beta-D-Glc-(1<->1)-Cer(d18:1(4E)) + UDP-alpha-D-galactose = a beta-D-Gal-(1->3)-beta-D-GlcNAc-(1->3)-beta-D-Gal-(1->4)-beta-D-Glc-(1<->1')-Cer(d18:1(4E)) + UDP + H(+)
Participants:
- a beta-D-GlcNAc-(1->3)-beta-D-Gal-(1->4)-beta-D-Glc-(1<->1)-Cer(d18:1(4E)) [N-acetyl-β-D-glucosaminyl-(1→3)-β-D-galactosyl-(1→4)-β-D-glucosylceramide(d18:1(4E))]: CHEBI:17103; formula C39H69N2O18R, charge 0; SMILES *C(=O)N[C@@H](CO[C@@H]1O[C@H](CO)[C@@H](O[C@@H]2O[C@H](CO)[C@H](O)[C@H](O[C@@H]3O[C@H](CO)[C@@H](O)[C@H](O)[C@H]3NC(C)=O)[C@H]2O)[C@H](O)[C@H]1O)[C@H](O)/C=C/CCCCCCCCCCCCC
- UDP-alpha-D-galactose [UDP-α-D-galactose(2−)]: CHEBI:66914; formula C15H22N2O17P2, charge -2; SMILES O=c1ccn([C@@H]2O[C@H](COP(=O)([O-])OP(=O)([O-])O[C@H]3O[C@H](CO)[C@H](O)[C@H](O)[C@H]3O)[C@@H](O)[C@H]2O)c(=O)[nH]1
- a beta-D-Gal-(1->3)-beta-D-GlcNAc-(1->3)-beta-D-Gal-(1->4)-beta-D-Glc-(1<->1')-Cer(d18:1(4E)) [β-D-Gal-(1→3)-β-D-GlcNAc-(1→3)-β-D-Gal-(1→4)-β-D-Glc-(1↔1')-Cer]: CHEBI:17292; formula C45H79N2O23R, charge 0; SMILES *C(=O)N[C@@H](CO[C@@H]1O[C@H](CO)[C@@H](O[C@@H]2O[C@H](CO)[C@H](O)[C@H](O[C@@H]3O[C@H](CO)[C@@H](O)[C@H](O[C@@H]4O[C@H](CO)[C@H](O)[C@H](O)[C@H]4O)[C@H]3NC(C)=O)[C@H]2O)[C@H](O)[C@H]1O)[C@H](O)/C=C/CCCCCCCCCCCCC
- UDP [UDP(3−)]: CHEBI:58223; formula C9H11N2O12P2, charge -3; SMILES O=c1ccn([C@@H]2O[C@H](COP(=O)([O-])OP(=O)([O-])[O-])[C@@H](O)[C@H]2O)c(=O)[nH]1
- H(+) [hydron]: CHEBI:15378; formula H, charge 1; SMILES [H+]
Reaction SMILES (left to right): *C(=O)N[C@@H](CO[C@@H]1O[C@H](CO)[C@@H](O[C@@H]2O[C@H](CO)[C@H](O)[C@H](O[C@@H]3O[C@H](CO)[C@@H](O)[C@H](O)[C@H]3NC(C)=O)[C@H]2O)[C@H](O)[C@H]1O)[C@H](O)/C=C/CCCCCCCCCCCCC.O=C1C=CN([C@@H]2O[C@H](COP(=O)([O-])OP(=O)([O-])O[C@H]3O[C@H](CO)[C@H](O)[C@H](O)[C@H]3O)[C@@H](O)[C@H]2O)C(=O)N1>>*C(=O)N[C@@H](CO[C@@H]1O[C@H](CO)[C@@H](O[C@@H]2O[C@H](CO)[C@H](O)[C@H](O[C@@H]3O[C@H](CO)[C@@H](O)[C@H](O[C@@H]4O[C@H](CO)[C@H](O)[C@H](O)[C@H]4O)[C@H]3NC(C)=O)[C@H]2O)[C@H](O)[C@H]1O)[C@H](O)/C=C/CCCCCCCCCCCCC.O=C1C=CN([C@@H]2O[C@H](COP(=O)([O-])OP(=O)([O-])[O-])[C@@H](O)[C@H]2O)C(=O)N1.[H+]
Status: approved, chemically balanced.
Gene Ontology function: GO:0008499 N-acetyl-beta-D-glucosaminide beta-(1,3)-galactosyltransferase activity
Cross-references: MetaCyc 2.4.1.86-RXN; MetaCyc 2.4.1.86-RXN; KEGG R04610
Specific form of: an N-acetyl-beta-D-glucosaminyl derivative + UDP-alpha-D-galactose = a beta-D-galactosyl-(1->3)-N-acetyl-beta-D-glucosaminyl derivative + UDP + H(+) (RHEA:53432)

Enzymes curated in Swiss-Prot (9 proteins, 7 organisms):
- Homo sapiens (Human): B3GALT2, Beta-1,3-galactosyltransferase 2 (O43825; physiological direction left-to-right; experimental; PMID:9582303); B3GALT1, Beta-1,3-galactosyltransferase 1 (Q9Y5Z6; physiological direction left-to-right; experimental; PMID:9582303)
- Gorilla gorilla gorilla (Western lowland gorilla): B3GALT1, Beta-1,3-galactosyltransferase 1 (Q7JK24; physiological direction left-to-right; by similarity)
- Mus musculus (Mouse): B3galt1, Beta-1,3-galactosyltransferase 1 (O54904; physiological direction left-to-right; by similarity); B3galt2, Beta-1,3-galactosyltransferase 2 (O54905; physiological direction left-to-right; by similarity)
- Pan paniscus (Pygmy chimpanzee) (Bonobo): B3GALT1, Beta-1,3-galactosyltransferase 1 (Q7JK25; physiological direction left-to-right; by similarity)
- Pan troglodytes (Chimpanzee): B3GALT1, Beta-1,3-galactosyltransferase 1 (Q7JK26; physiological direction left-to-right; by similarity)
- Pongo abelii (Sumatran orangutan) (Pongo pygmaeus abelii): B3GALT2, Beta-1,3-galactosyltransferase 2 (Q5R5Y3; physiological direction left-to-right; by similarity)
- Pongo pygmaeus (Bornean orangutan): B3GALT1, Beta-1,3-galactosyltransferase 1 (Q9MYM7; physiological direction left-to-right; by similarity)

Literature: PMID:9582303
